Rph3a (MGI:MGI:102788)
Organism: Mus musculus
Type: Gene Ontology causal activity model

Annotated activities:
- Rph3a acts causally upstream of or within spontaneous neurotransmitter secretion [genetic interaction: PMID 21521611]
- Rph3a has protein binding; input Rab15 [physical interaction: PMID 12578829]